Emerging Key Role of the mGluR1-PKCG Signaling Pathway in the Pathogenesis of Spinocerebellar Ataxias: A Neurodevelopmental Viewpoint
The Emerging Key Role of the mGluR1-PKCγ Signaling Pathway in the Pathogenesis of Spinocerebellar Ataxias: A Neurodevelopmental Viewpoint. Qin-Wei Wu, et al. Int J Mol Sci. 2022 Aug;23(16):9169. PMC9409119, F1

The recently reported molecules RGS8, Inpp5a and Stk17b are involved in the mGluR1-PKCγ signaling pathway in the cerebellum. A new drug, Cpd16 has been shown to work as inhibitor to Stk17b, which can regulate the downstream mGluR1 signaling pathway.

Text mining of the figure suggests these Homo sapiens genes: RGS8, INPP5A, TBP, TRPC3, STK17B
